Left side:
- 4-hydroxybenzyl alcohol [p-hydroxybenzyl alcohol]: CHEBI:67410; formula C7H8O2, charge 0; SMILES OCc1ccc(O)cc1
- 2 x oxidized [azurin]: GENERIC:11034; reactive part Cu(2+) (CHEBI:29036)
Right side:
- 2 x reduced [azurin]: GENERIC:11035; reactive part Cu(+) (CHEBI:49552)
- 2 x H(+) [hydron]: CHEBI:15378; formula H, charge 1; SMILES [H+]
- 4-hydroxybenzaldehyde: CHEBI:17597; formula C7H6O2, charge 0; SMILES O=Cc1ccc(O)cc1
Reaction SMILES (left to right): OCC1=CC=C(O)C=C1.[Cu+2].[Cu+2]>>[Cu+].[Cu+].[H]C(=O)C1=CC=C(O)C=C1.[H+].[H+]
Status: approved, chemically balanced.

Literature: PMID:588247, PMID:2722739, PMID:3920077, PMID:7391034, PMID:17449613, PMID:10623531, PMID:1697166, PMID:18658262

These participants make up RHEA:56980: 4-hydroxybenzyl alcohol + 2 oxidized [azurin] = 2 reduced [azurin] + 4-hydroxybenzaldehyde + 2 H(+)
Cross-references: MetaCyc RXN-16205
Comment: RHEA:56980 part-of RHEA:15141
